One subsystem of iG2583_1286, a genome-scale metabolic model of Escherichia coli O55:H7 str. CB9615: 132 reactions and 49 genes.

- Acetoacetyl-ACP + H+ + Nicotinamide adenine dinucleotide phosphate - reduced ⇌ (3R)-3-Hydroxyacyl-[acyl-carrier protein] + Nicotinamide adenine dinucleotide phosphate in the cytosol. 3-oxoacyl-[acyl-carrier-protein] reductase (n-C4:0) (EC 1.1.1.100), encoded by fabG.
- (3R)-3-Hydroxyacyl-[acyl-carrier protein] → But-2-enoyl-[acyl-carrier protein] + H2O in the cytosol. 3-hydroxyacyl-[acyl-carrier-protein] dehydratase (n-C4:0) (EC 4.2.1.58), encoded by fabA or fabZ.
- But-2-enoyl-[acyl-carrier protein] + H+ + Nicotinamide adenine dinucleotide - reduced → Butyryl-ACP (n-C4:0ACP) + Nicotinamide adenine dinucleotide in the cytosol. Enoyl-[acyl-carrier-protein] reductase (NADH) (n-C4:0) (EC 2.3.1.-), encoded by fabI.
- Butyryl-ACP (n-C4:0ACP) + H+ + Malonyl-[acyl-carrier protein] → 3-Oxohexanoyl-[acyl-carrier protein] + Acyl carrier protein + CO2 in the cytosol. 3-oxoacyl-[acyl-carrier-protein] synthase (n-C6:0) (EC 2.3.1.86), encoded by fabF or fabB.
- 3-Oxohexanoyl-[acyl-carrier protein] + H+ + Nicotinamide adenine dinucleotide phosphate - reduced ⇌ (R)-3-Hydroxyhexanoyl-[acyl-carrier protein] + Nicotinamide adenine dinucleotide phosphate in the cytosol. 3-oxoacyl-[acyl-carrier-protein] reductase (n-C6:0) (EC 2.3.1.86, 2.3.1.-, 2.3.1.85, 1.1.1.100), encoded by fabG.
- (R)-3-Hydroxyhexanoyl-[acyl-carrier protein] → H2O + Trans-Hex-2-enoyl-[acyl-carrier protein] in the cytosol. 3-hydroxyacyl-[acyl-carrier-protein] dehydratase (n-C6:0) (EC 2.3.1.85, 4.2.1.58, 2.3.1.86, 4.2.1.59, 2.3.1.-), encoded by fabA or fabZ.
- H+ + Nicotinamide adenine dinucleotide - reduced + Trans-Hex-2-enoyl-[acyl-carrier protein] → Hexanoyl-ACP (n-C6:0ACP) + Nicotinamide adenine dinucleotide in the cytosol. Enoyl-[acyl-carrier-protein] reductase (NADH) (n-C6:0) (EC 2.3.1.-), encoded by fabI.
- H+ + Hexanoyl-ACP (n-C6:0ACP) + Malonyl-[acyl-carrier protein] → 3-Oxooctanoyl-[acyl-carrier protein] + Acyl carrier protein + CO2 in the cytosol. 3-oxoacyl-[acyl-carrier-protein] synthase (n-C8:0) (EC 2.3.1.86), encoded by fabB or fabF.
- 3-Oxooctanoyl-[acyl-carrier protein] + H+ + Nicotinamide adenine dinucleotide phosphate - reduced ⇌ (R)-3-Hydroxyoctanoyl-[acyl-carrier protein] + Nicotinamide adenine dinucleotide phosphate in the cytosol. 3-oxoacyl-[acyl-carrier-protein] reductase (n-C8:0) (EC 2.3.1.86, 2.3.1.-, 2.3.1.85, 1.1.1.100), encoded by fabG.
- (R)-3-Hydroxyoctanoyl-[acyl-carrier protein] → H2O + Trans-Oct-2-enoyl-[acyl-carrier protein] in the cytosol. 3-hydroxyacyl-[acyl-carrier-protein] dehydratase (n-C8:0) (EC 2.3.1.85, 4.2.1.58, 2.3.1.86, 4.2.1.61, 4.2.1.59, 2.3.1.-), encoded by fabA or fabZ.
- H+ + Nicotinamide adenine dinucleotide - reduced + Trans-Oct-2-enoyl-[acyl-carrier protein] → Nicotinamide adenine dinucleotide + Octanoyl-ACP (n-C8:0ACP) in the cytosol. Enoyl-[acyl-carrier-protein] reductase (NADH) (n-C8:0) (EC 2.3.1.-), encoded by fabI.
- H+ + Malonyl-[acyl-carrier protein] + Octanoyl-ACP (n-C8:0ACP) → 3-Oxodecanoyl-[acyl-carrier protein] + Acyl carrier protein + CO2 in the cytosol. 3-oxoacyl-[acyl-carrier-protein] synthase (n-C10:0) (EC 2.3.1.86), encoded by fabB or fabF.
- 3-Oxodecanoyl-[acyl-carrier protein] + H+ + Nicotinamide adenine dinucleotide phosphate - reduced ⇌ (R)-3-Hydroxydecanoyl-[acyl-carrier protein] + Nicotinamide adenine dinucleotide phosphate in the cytosol. 3-oxoacyl-[acyl-carrier-protein] reductase (n-C10:0) (EC 2.3.1.86, 2.3.1.-, 2.3.1.85, 1.1.1.100), encoded by fabG.
- (R)-3-Hydroxydecanoyl-[acyl-carrier protein] → H2O + Trans-Dec-2-enoyl-[acyl-carrier protein] in the cytosol. 3-hydroxyacyl-[acyl-carrier-protein] dehydratase (n-C10:0) (EC 2.3.1.85, 4.2.1.58, 4.2.1.60, 2.3.1.86, 4.2.1.61, 4.2.1.59, 2.3.1.-), encoded by fabA or fabZ.
- H+ + Nicotinamide adenine dinucleotide - reduced + Trans-Dec-2-enoyl-[acyl-carrier protein] → Decanoyl-ACP (n-C10:0ACP) + Nicotinamide adenine dinucleotide in the cytosol. Enoyl-[acyl-carrier-protein] reductase (NADH) (n-C10:0) (EC 2.3.1.-), encoded by fabI.
- Decanoyl-ACP (n-C10:0ACP) + H+ + Malonyl-[acyl-carrier protein] → 3-Oxododecanoyl-[acyl-carrier protein] + Acyl carrier protein + CO2 in the cytosol. 3-oxoacyl-[acyl-carrier-protein] synthase (n-C12:0) (EC 2.3.1.86), encoded by fabF or fabB.
- 3-Oxododecanoyl-[acyl-carrier protein] + H+ + Nicotinamide adenine dinucleotide phosphate - reduced ⇌ (R)-3-Hydroxydodecanoyl-[acyl-carrier protein] + Nicotinamide adenine dinucleotide phosphate in the cytosol. 3-oxoacyl-[acyl-carrier-protein] reductase (n-C12:0) (EC 2.3.1.86, 2.3.1.-, 2.3.1.85, 1.1.1.100), encoded by fabG.
- (R)-3-Hydroxydodecanoyl-[acyl-carrier protein] → H2O + Trans-Dodec-2-enoyl-[acyl-carrier protein] in the cytosol. 3-hydroxyacyl-[acyl-carrier-protein] dehydratase (n-C12:0) (EC 2.3.1.85, 4.2.1.58, 4.2.1.60, 2.3.1.86, 4.2.1.61, 4.2.1.59, 2.3.1.-), encoded by fabZ or fabA.
- H+ + Nicotinamide adenine dinucleotide phosphate - reduced + Trans-Dodec-2-enoyl-[acyl-carrier protein] → Dodecanoyl-ACP (n-C12:0ACP) + Nicotinamide adenine dinucleotide phosphate in the cytosol. Enoyl-[acyl-carrier-protein] reductase (NADPH) (n-C12:0) (EC 2.3.1.86), encoded by fabI.
- Dodecanoyl-ACP (n-C12:0ACP) + H+ + Malonyl-[acyl-carrier protein] → 3-Oxotetradecanoyl-[acyl-carrier protein] + Acyl carrier protein + CO2 in the cytosol. 3-oxoacyl-[acyl-carrier-protein] synthase (n-C14:0) (EC 2.3.1.86), encoded by fabB or fabF.
- 3-Oxotetradecanoyl-[acyl-carrier protein] + H+ + Nicotinamide adenine dinucleotide phosphate - reduced ⇌ (R)-3-Hydroxytetradecanoyl-[acyl-carrier protein] + Nicotinamide adenine dinucleotide phosphate in the cytosol. 3-oxoacyl-[acyl-carrier-protein] reductase (n-C14:0) (EC 2.3.1.86, 2.3.1.-, 2.3.1.85, 1.1.1.100), encoded by fabG.
- (R)-3-Hydroxytetradecanoyl-[acyl-carrier protein] → H2O + Trans-Tetradec-2-enoyl-[acyl-carrier protein] in the cytosol. 3-hydroxyacyl-[acyl-carrier-protein] dehydratase (n-C14:0) (EC 2.3.1.85, 2.3.1.86, 4.2.1.61, 4.2.1.59, 2.3.1.-), encoded by fabA or fabZ.
- H+ + Nicotinamide adenine dinucleotide - reduced + Trans-Tetradec-2-enoyl-[acyl-carrier protein] → Myristoyl-ACP (n-C14:0ACP) + Nicotinamide adenine dinucleotide in the cytosol. Enoyl-[acyl-carrier-protein] reductase (NADH) (n-C14:0) (EC 2.3.1.-), encoded by fabI.
- H+ + Malonyl-[acyl-carrier protein] + Myristoyl-ACP (n-C14:0ACP) → 3-Oxohexadecanoyl-[acyl-carrier protein] + Acyl carrier protein + CO2 in the cytosol. 3-oxoacyl-[acyl-carrier-protein] synthase (n-C16:0) (EC 2.3.1.86), encoded by fabB or fabF.
- 3-Oxohexadecanoyl-[acyl-carrier protein] + H+ + Nicotinamide adenine dinucleotide phosphate - reduced ⇌ R-3-hydroxypalmitoyl-[acyl-carrier protein] + Nicotinamide adenine dinucleotide phosphate in the cytosol. 3-oxoacyl-[acyl-carrier-protein] reductase (n-C16:0) (EC 2.3.1.86, 2.3.1.-, 2.3.1.85, 1.1.1.100), encoded by fabG.
- R-3-hydroxypalmitoyl-[acyl-carrier protein] → H2O + Trans-Hexadec-2-enoyl-[acyl-carrier protein] in the cytosol. 3-hydroxyacyl-[acyl-carrier-protein] dehydratase (n-C16:0) (EC 2.3.1.85, 2.3.1.86, 4.2.1.61, 4.2.1.59, 2.3.1.-), encoded by fabA or fabZ.
- H+ + Nicotinamide adenine dinucleotide - reduced + Trans-Hexadec-2-enoyl-[acyl-carrier protein] → Nicotinamide adenine dinucleotide + Palmitoyl-ACP (n-C16:0ACP) in the cytosol. Enoyl-[acyl-carrier-protein] reductase (NADH) (n-C16:0) (EC 1.3.1.9), encoded by fabI.
- H+ + Malonyl-[acyl-carrier protein] + Palmitoyl-ACP (n-C16:0ACP) → 3-Oxooctadecanoyl-[acyl-carrier protein] + Acyl carrier protein + CO2 in the cytosol. 3-oxoacyl-[acyl-carrier-protein] synthase (n-C18:0) (EC 2.3.1.41), encoded by fabF or fabB.
- 3-Oxooctadecanoyl-[acyl-carrier protein] + H+ + Nicotinamide adenine dinucleotide phosphate - reduced ⇌ (R)-3-Hydroxyoctadecanoyl-[acyl-carrier protein] + Nicotinamide adenine dinucleotide phosphate in the cytosol. 3-oxoacyl-[acyl-carrier-protein] reductase (n-C18:0) (EC 1.1.1.100), encoded by fabG.
- (R)-3-Hydroxyoctadecanoyl-[acyl-carrier protein] → H2O + Trans-octadec-2-enoyl-[acyl-carrier protein] in the cytosol. 3-hydroxyacyl-[acyl-carrier-protein] dehydratase (n-C18:0) (EC 4.2.1.61, 4.2.1.-, 2.3.1.-), encoded by fabA or fabZ.
- H+ + Nicotinamide adenine dinucleotide - reduced + Trans-octadec-2-enoyl-[acyl-carrier protein] → Nicotinamide adenine dinucleotide + Octadecanoyl-ACP (n-C18:0ACP) in the cytosol. Enoyl-[acyl-carrier-protein] reductase (NADH) (n-C18:0) (EC 1.3.1.9), encoded by fabI.
- H+ + Nicotinamide adenine dinucleotide phosphate - reduced + Trans-octadec-2-enoyl-[acyl-carrier protein] → Nicotinamide adenine dinucleotide phosphate + Octadecanoyl-ACP (n-C18:0ACP) in the cytosol. Enoyl-[acyl-carrier-protein] reductase (NADPH) (n-C18:0) (EC 1.3.1.10), encoded by fabI.
- Acyl carrier protein + ATP + Tetradecanoate (n-C14:0) → AMP + Myristoyl-ACP (n-C14:0ACP) + Diphosphate in the cytosol. Acyl-[acyl-carrier-protein] synthetase (n-C14:0) (EC 6.2.1.20), encoded by aas and acpP.
- H2O + Myristoyl-ACP (n-C14:0ACP) → Acyl carrier protein + H+ + Tetradecanoate (n-C14:0) in the cytosol. Fatty-acyl-ACP hydrolase (EC 3.1.2.14), encoded by acpH.
- Acyl carrier protein + ATP + Tetradecenoate (n-C14:1) → AMP + Diphosphate + Cis-tetradec-7-enoyl-[acyl-carrier protein] (n-C14:1) in the cytosol. Acyl-[acyl-carrier-protein] synthetase  (n-C14:1) (EC 6.2.1.20), encoded by aas and acpP.
- H+ + Malonyl-[acyl-carrier protein] + Cis-tetradec-7-enoyl-[acyl-carrier protein] (n-C14:1) → 3-oxo-cis-palm-9-eoyl-[acyl-carrier protein] + Acyl carrier protein + CO2 in the cytosol. 3-oxoacyl-[acyl-carrier-protein] synthase (n-C16:1) (EC 2.3.1.41), encoded by fabB.
- 3-oxo-cis-palm-9-eoyl-[acyl-carrier protein] + H+ + Nicotinamide adenine dinucleotide phosphate - reduced → (R)-3-hydroxy-cis-palm-9-eoyl-[acyl-carrier protein] + Nicotinamide adenine dinucleotide phosphate in the cytosol. 3-oxoacyl-[acyl-carrier-protein] reductase (n-C16:1) (EC 1.1.1.100), encoded by fabG.
- (R)-3-hydroxy-cis-palm-9-eoyl-[acyl-carrier protein] → H2O + Trans-3-cis-9-palmitoleoyl-[acyl-carrier protein] in the cytosol. 3-hydroxyacyl-[acyl-carrier-protein] dehydratase (n-C16:1) (EC 4.2.1.61), encoded by fabZ or fabA.
- H+ + Nicotinamide adenine dinucleotide - reduced + Trans-3-cis-9-palmitoleoyl-[acyl-carrier protein] → Cis-hexadec-9-enoyl-[acyl-carrier protein] (n-C16:1) + Nicotinamide adenine dinucleotide in the cytosol. Enoyl-[acyl-carrier-protein] reductase (NADH) (n-C16:1) (EC 1.3.1.9), encoded by fabI.
- H+ + Cis-hexadec-9-enoyl-[acyl-carrier protein] (n-C16:1) + Malonyl-[acyl-carrier protein] → 3-oxo-cis-vacc-11-enoyl-[acyl-carrier protein] + Acyl carrier protein + CO2 in the cytosol. 3-oxoacyl-[acyl-carrier-protein] synthase (n-C18:1) (EC 2.3.1.179), encoded by fabF.
- 3-oxo-cis-vacc-11-enoyl-[acyl-carrier protein] + H+ + Nicotinamide adenine dinucleotide phosphate - reduced → (R)-3-hydroxy-cis-vacc-11-enoyl-[acyl-carrier protein] + Nicotinamide adenine dinucleotide phosphate in the cytosol. 3-oxoacyl-[acyl-carrier-protein] reductase (n-C18:1) (EC 1.1.1.100), encoded by fabG.
- (R)-3-hydroxy-cis-vacc-11-enoyl-[acyl-carrier protein] → H2O + Trans-3-cis-11-vacceoyl-[acyl-carrier protein] in the cytosol. 3-hydroxyacyl-[acyl-carrier-protein] dehydratase (n-C18:1) (EC 4.2.1.61), encoded by fabA or fabZ.
- H+ + Nicotinamide adenine dinucleotide - reduced + Trans-3-cis-11-vacceoyl-[acyl-carrier protein] → Nicotinamide adenine dinucleotide + Cis-octadec-11-enoyl-[acyl-carrier protein] (n-C18:1) in the cytosol. Enoyl-[acyl-carrier-protein] reductase (NADH) (n-C18:1) (EC 1.3.1.9), encoded by fabI.
- H+ + Nicotinamide adenine dinucleotide phosphate - reduced + Trans-3-cis-11-vacceoyl-[acyl-carrier protein] → Nicotinamide adenine dinucleotide phosphate + Cis-octadec-11-enoyl-[acyl-carrier protein] (n-C18:1) in the cytosol. Enoyl-[acyl-carrier-protein] reductase (NADPH) (n-C18:1) (EC 1.3.1.10), encoded by fabI.
- Acyl carrier protein + ATP + Hexadecanoate (n-C16:0) → AMP + Palmitoyl-ACP (n-C16:0ACP) + Diphosphate in the cytosol. Acyl-[acyl-carrier-protein] synthetase  (n-C16:0) (EC 6.2.1.20), encoded by aas and acpP.
- H2O + Palmitoyl-ACP (n-C16:0ACP) → Acyl carrier protein + H+ + Hexadecanoate (n-C16:0) in the cytosol. Fatty-acyl-ACP hydrolase (EC 3.1.2.14), encoded by acpH.
- Acyl carrier protein + ATP + Hexadecenoate (n-C16:1) → AMP + Cis-hexadec-9-enoyl-[acyl-carrier protein] (n-C16:1) + Diphosphate in the cytosol. Acyl-[acyl-carrier-protein] synthetase  (n-C16:1), encoded by aas and acpP.
- H2O + Cis-hexadec-9-enoyl-[acyl-carrier protein] (n-C16:1) → Acyl carrier protein + H+ + Hexadecenoate (n-C16:1) in the cytosol. Fatty-acyl-ACP hydrolase (EC 3.1.2.14), encoded by acpH.
- Acyl carrier protein + ATP + Octadecenoate (n-C18:1) → AMP + Cis-octadec-11-enoyl-[acyl-carrier protein] (n-C18:1) + Diphosphate in the cytosol. Acyl-[acyl-carrier-protein] synthetase  (n-C18:1), encoded by aas and acpP.
- Acyl carrier protein + ATP + Octadecanoate (n-C18:0) → AMP + Octadecanoyl-ACP (n-C18:0ACP) + Diphosphate in the cytosol. Acyl-[acyl-carrier-protein] synthetase  (n-C18:0) (EC 6.2.1.20), encoded by aas and acpP.
- Acyl carrier protein + ATP + Dodecanoate (n-C12:0) → AMP + Dodecanoyl-ACP (n-C12:0ACP) + Diphosphate in the cytosol. Acyl-[acyl-carrier-protein] synthetase  (n-C12:0) (EC 6.2.1.), encoded by aas and acpP.
- Dodecanoyl-ACP (n-C12:0ACP) + H2O → Acyl carrier protein + Dodecanoate (n-C12:0) + H+ in the cytosol. Fatty-acyl-ACP hydrolase (EC 3.1.2.21), encoded by acpH.
- Acyl carrier protein + ATP + Decanoate (n-C10:0) → AMP + Decanoyl-ACP (n-C10:0ACP) + Diphosphate in the cytosol. Acyl-[acyl-carrier-protein] synthetase  (n-C10:0) (EC 6.2.1.20), encoded by aas and acpP.
- Decanoyl-ACP (n-C10:0ACP) + H2O → Acyl carrier protein + Decanoate (n-C10:0) + H+ in the cytosol. Fatty-acyl-ACP hydrolase (EC 3.1.2.21), encoded by acpH.
- Acyl carrier protein + ATP + Octanoate (n-C8:0) → AMP + Octanoyl-ACP (n-C8:0ACP) + Diphosphate in the cytosol. Acyl-[acyl-carrier-protein] synthetase  (n-C8:0) (EC 6.2.1.), encoded by aas and acpP.
- H2O + Octanoyl-ACP (n-C8:0ACP) → Acyl carrier protein + H+ + Octanoate (n-C8:0) in the cytosol. Fatty-acyl-ACP hydrolase (EC 3.1.2.21), encoded by acpH.
- H+ + Nicotinamide adenine dinucleotide phosphate - reduced + Trans-3-cis-9-palmitoleoyl-[acyl-carrier protein] → Cis-hexadec-9-enoyl-[acyl-carrier protein] (n-C16:1) + Nicotinamide adenine dinucleotide phosphate in the cytosol. Enoyl-[acyl-carrier-protein] reductase (NADPH) (n-C16:1) (EC 1.3.1.10), encoded by fabI.
- H2O + Cis-tetradec-7-enoyl-[acyl-carrier protein] (n-C14:1) → Acyl carrier protein + H+ + Tetradecenoate (n-C14:1) in the cytosol. Fatty-acyl-ACP hydrolase (EC 3.1.2.14), encoded by acpH.
- H+ + Nicotinamide adenine dinucleotide phosphate - reduced + Trans-Hexadec-2-enoyl-[acyl-carrier protein] → Nicotinamide adenine dinucleotide phosphate + Palmitoyl-ACP (n-C16:0ACP) in the cytosol. Enoyl-[acyl-carrier-protein] reductase (NADPH) (n-C16:0) (EC 1.3.1.10), encoded by fabI.
- H+ + Nicotinamide adenine dinucleotide phosphate - reduced + Trans-Tetradec-2-enoyl-[acyl-carrier protein] → Myristoyl-ACP (n-C14:0ACP) + Nicotinamide adenine dinucleotide phosphate in the cytosol. Enoyl-[acyl-carrier-protein] reductase (NADPH) (n-C14:0) (EC 2.3.1.86), encoded by fabI.
- H+ + Nicotinamide adenine dinucleotide - reduced + Trans-Dodec-2-enoyl-[acyl-carrier protein] → Dodecanoyl-ACP (n-C12:0ACP) + Nicotinamide adenine dinucleotide in the cytosol. Enoyl-[acyl-carrier-protein] reductase (NADH) (n-C12:0) (EC 2.3.1.-), encoded by fabI.
- H+ + Nicotinamide adenine dinucleotide phosphate - reduced + Trans-Dec-2-enoyl-[acyl-carrier protein] → Decanoyl-ACP (n-C10:0ACP) + Nicotinamide adenine dinucleotide phosphate in the cytosol. Enoyl-[acyl-carrier-protein] reductase (NADPH) (n-C10:0) (EC 2.3.1.86), encoded by fabI.
- Trans-Dec-2-enoyl-[acyl-carrier protein] ⇌ Cis-dec-3-enoyl-[acyl-carrier protein] (n-C10:1) in the cytosol. Trans-2-decenoyl-ACP isomerase, encoded by fabA.
- Cis-dec-3-enoyl-[acyl-carrier protein] (n-C10:1) + H+ + Malonyl-[acyl-carrier protein] → 3-oxo-cis-dodec-5-enoyl-[acyl-carrier protein] + Acyl carrier protein + CO2 in the cytosol. 3-oxoacyl-[acyl-carrier-protein] synthase (n-C12:1) (EC 2.3.1.41), encoded by fabB.
- 3-oxo-cis-dodec-5-enoyl-[acyl-carrier protein] + H+ + Nicotinamide adenine dinucleotide phosphate - reduced → (R)-3-hydroxy-cis-dodec-5-enoyl-[acyl-carrier protein] + Nicotinamide adenine dinucleotide phosphate in the cytosol. 3-oxoacyl-[acyl-carrier-protein] reductase (n-C12:1) (EC 1.1.1.100), encoded by fabG.
- (R)-3-hydroxy-cis-dodec-5-enoyl-[acyl-carrier protein] → H2O + Trans-3-cis-5-dodecenoyl-[acyl-carrier protein] in the cytosol. 3-hydroxyacyl-[acyl-carrier-protein] dehydratase (n-C12:1) (EC 4.2.1.61), encoded by fabZ or fabA.
- H+ + Nicotinamide adenine dinucleotide - reduced + Trans-3-cis-5-dodecenoyl-[acyl-carrier protein] → Cis-dodec-5-enoyl-[acyl-carrier protein] (n-C12:1) + Nicotinamide adenine dinucleotide in the cytosol. Enoyl-[acyl-carrier-protein] reductase (NADH) (n-C12:1) (EC 1.3.1.9), encoded by fabI.
- Cis-dodec-5-enoyl-[acyl-carrier protein] (n-C12:1) + H+ + Malonyl-[acyl-carrier protein] → 3-oxo-cis-myristol-7-eoyl-[acyl-carrier protein] + Acyl carrier protein + CO2 in the cytosol. 3-oxoacyl-[acyl-carrier-protein] synthase (n-C14:1) (EC 2.3.1.41), encoded by fabB.
- 3-oxo-cis-myristol-7-eoyl-[acyl-carrier protein] + H+ + Nicotinamide adenine dinucleotide phosphate - reduced → (R)-3-hydroxy-cis-myristol-7-eoyl-[acyl-carrier protein] + Nicotinamide adenine dinucleotide phosphate in the cytosol. 3-oxoacyl-[acyl-carrier-protein] reductase (n-C14:1) (EC 1.1.1.100), encoded by fabG.
- (R)-3-hydroxy-cis-myristol-7-eoyl-[acyl-carrier protein] → H2O + Trans-3-cis-7-myristoleoyl-[acyl-carrier protein] in the cytosol. 3-hydroxyacyl-[acyl-carrier-protein] dehydratase (n-C14:1) (EC 4.2.1.61), encoded by fabA or fabZ.
- H+ + Nicotinamide adenine dinucleotide - reduced + Trans-3-cis-7-myristoleoyl-[acyl-carrier protein] → Nicotinamide adenine dinucleotide + Cis-tetradec-7-enoyl-[acyl-carrier protein] (n-C14:1) in the cytosol. Enoyl-[acyl-carrier-protein] reductase (NADH) (n-C14:1) (EC 1.3.1.9), encoded by fabI.
- H+ + Nicotinamide adenine dinucleotide phosphate - reduced + Trans-3-cis-7-myristoleoyl-[acyl-carrier protein] → Nicotinamide adenine dinucleotide phosphate + Cis-tetradec-7-enoyl-[acyl-carrier protein] (n-C14:1) in the cytosol. Enoyl-[acyl-carrier-protein] reductase (NADPH) (n-C14:1) (EC 1.3.1.10), encoded by fabI.
- H+ + Nicotinamide adenine dinucleotide phosphate - reduced + Trans-3-cis-5-dodecenoyl-[acyl-carrier protein] → Cis-dodec-5-enoyl-[acyl-carrier protein] (n-C12:1) + Nicotinamide adenine dinucleotide phosphate in the cytosol. Enoyl-[acyl-carrier-protein] reductase (NADPH) (n-C12:1) (EC 1.3.1.10), encoded by fabI.
- H+ + Nicotinamide adenine dinucleotide phosphate - reduced + Trans-Oct-2-enoyl-[acyl-carrier protein] → Nicotinamide adenine dinucleotide phosphate + Octanoyl-ACP (n-C8:0ACP) in the cytosol. Enoyl-[acyl-carrier-protein] reductase (NADPH) (n-C8:0) (EC 2.3.1.86), encoded by fabI.
- H+ + Nicotinamide adenine dinucleotide phosphate - reduced + Trans-Hex-2-enoyl-[acyl-carrier protein] → Hexanoyl-ACP (n-C6:0ACP) + Nicotinamide adenine dinucleotide phosphate in the cytosol. Enoyl-[acyl-carrier-protein] reductase (NADPH) (n-C6:0) (EC 2.3.1.86), encoded by fabI.
- But-2-enoyl-[acyl-carrier protein] + H+ + Nicotinamide adenine dinucleotide phosphate - reduced → Butyryl-ACP (n-C4:0ACP) + Nicotinamide adenine dinucleotide phosphate in the cytosol. Enoyl-[acyl-carrier-protein] reductase (NADPH) (n-C4:0) (EC 2.3.1.86), encoded by fabI.
- 2 D-Alanine + ATP ⇌ ADP + D-Alanyl-D-alanine + H+ + Phosphate in the cytosol. D-alanine-D-alanine ligase (reversible) (EC 6.3.2.4), encoded by ddlA or ddlB.
- D-Alanyl-D-alanine + ATP + UDP-N-acetylmuramoyl-L-alanyl-D-gamma-glutamyl-meso-2,6-diaminopimelate → ADP + H+ + Phosphate + UDP-N-acetylmuramoyl-L-alanyl-D-glutamyl-meso-2,6-diaminopimeloyl-D-alanyl-D-alanine in the cytosol. UDP-N-acetylmuramoyl-L-alanyl-D-glutamyl-meso-2,6-diaminopimeloyl-D-alanyl-D-alanine synthetase (EC 6.3.2.10), encoded by murF.
- Undecaprenyl phosphate + UDP-N-acetylmuramoyl-L-alanyl-D-glutamyl-meso-2,6-diaminopimeloyl-D-alanyl-D-alanine → Undecaprenyl-diphospho-N-acetylmuramoyl-L-alanyl-D-glutamyl-meso-2,6-diaminopimeloyl-D-alanyl-D-alanine + UMP in the cytosol. Phospho-N-acetylmuramoyl-pentapeptide-transferase (meso-2,6-diaminopimelate) (EC 2.7.8.13), encoded by mraY.
- UDP-N-acetyl-D-glucosamine + Undecaprenyl-diphospho-N-acetylmuramoyl-L-alanyl-D-glutamyl-meso-2,6-diaminopimeloyl-D-alanyl-D-alanine → H+ + Undecaprenyl-diphospho-N-acetylmuramoyl-(N-acetylglucosamine)-L-ala-D-glu-meso-2,6-diaminopimeloyl-D-ala-D-ala + UDP in the cytosol. UDP-N-acetylglucosamine-N-acetylmuramyl-(pentapeptide)pyrophosphoryl-undecaprenol N-acetylglucosamine transferase (EC 2.4.1.227), encoded by murG.
- ATP [cytosol] + Coenzyme A [cytosol] + Decanoate (n-C10:0) [periplasm] + H+ [periplasm] → AMP [cytosol] + Decanoyl-CoA (n-C10:0CoA) [cytosol] + H+ [cytosol] + Diphosphate [cytosol]. Fatty-acid-CoA ligase (decanoate transport via vectoral Co-A coupling), encoded by fadD or fadK.
- Decanoyl-CoA (n-C10:0CoA) + H2O → Coenzyme A + Decanoate (n-C10:0) + H+ in the cytosol. Fatty-acid-CoA thioesterase (decanoate) (EC 3.1.2.2), encoded by tesB.
- ATP [cytosol] + Coenzyme A [cytosol] + Dodecanoate (n-C12:0) [periplasm] + H+ [periplasm] → AMP [cytosol] + Dodecanoyl-CoA (n-C12:0CoA) [cytosol] + H+ [cytosol] + Diphosphate [cytosol]. Fatty-acid-CoA ligase (dodecanoate transport via vectoral Co-A coupling), encoded by fadK or fadD.
- Dodecanoyl-CoA (n-C12:0CoA) + H2O → Coenzyme A + Dodecanoate (n-C12:0) + H+ in the cytosol. Fatty-acid-CoA thioesterase (dodecanoate) (EC 3.1.2.2), encoded by tesB.
- ATP [cytosol] + Coenzyme A [cytosol] + H+ [periplasm] + Tetradecanoate (n-C14:0) [periplasm] → AMP [cytosol] + H+ [cytosol] + Diphosphate [cytosol] + Tetradecanoyl-CoA (n-C14:0CoA) [cytosol]. Fatty-acid-CoA ligase (tetradecanoate transport via vectoral Co-A coupling), encoded by fadK or fadD.
- H2O + Tetradecanoyl-CoA (n-C14:0CoA) → Coenzyme A + H+ + Tetradecanoate (n-C14:0) in the cytosol. Fatty-acid-CoA thioesterase (tetradecanoate) (EC 3.1.2.2), encoded by tesB.
- ATP [cytosol] + Coenzyme A [cytosol] + H+ [periplasm] + Tetradecenoate (n-C14:1) [periplasm] → AMP [cytosol] + H+ [cytosol] + Diphosphate [cytosol] + Tetradecenoyl-CoA (n-C14:1CoA) [cytosol]. Fatty-acid-CoA ligase (tetradecenoate transport via vectoral Co-A coupling), encoded by fadK or fadD.
- H2O + Tetradecenoyl-CoA (n-C14:1CoA) → Coenzyme A + H+ + Tetradecenoate (n-C14:1) in the cytosol. Fatty-acid-CoA thioesterase (tetradecenoate), encoded by tesB.
- ATP [cytosol] + Coenzyme A [cytosol] + H+ [periplasm] + Hexadecanoate (n-C16:0) [periplasm] → AMP [cytosol] + H+ [cytosol] + Palmitoyl-CoA (n-C16:0CoA) [cytosol] + Diphosphate [cytosol]. Fatty-acid-CoA ligase (hexadecanoate transport via vectoral Co-A coupling), encoded by fadK or fadD.
- H2O + Palmitoyl-CoA (n-C16:0CoA) → Coenzyme A + H+ + Hexadecanoate (n-C16:0) in the cytosol. Fatty-acid-CoA thioesterase (hexadecanoate) (EC 3.1.2.22, 3.1.2.2), encoded by tesB.
- ATP [cytosol] + Coenzyme A [cytosol] + H+ [periplasm] + Hexadecenoate (n-C16:1) [periplasm] → AMP [cytosol] + H+ [cytosol] + Hexadecenoyl-CoA (n-C16:1CoA) [cytosol] + Diphosphate [cytosol]. Fatty-acid-CoA ligase (hexadecenoate transport via vectoral Co-A coupling), encoded by fadD or fadK.
- H2O + Hexadecenoyl-CoA (n-C16:1CoA) → Coenzyme A + H+ + Hexadecenoate (n-C16:1) in the cytosol. Fatty-acid-CoA thioesterase (hexadecenoate), encoded by tesB.
- ATP [cytosol] + Coenzyme A [cytosol] + H+ [periplasm] + Octadecanoate (n-C18:0) [periplasm] → AMP [cytosol] + H+ [cytosol] + Diphosphate [cytosol] + Stearoyl-CoA (n-C18:0CoA) [cytosol]. Fatty-acid-CoA ligase (octadecanoate transport via vectoral Co-A coupling), encoded by fadK or fadD.
- H2O + Stearoyl-CoA (n-C18:0CoA) → Coenzyme A + H+ + Octadecanoate (n-C18:0) in the cytosol. Fatty-acid-CoA thioesterase (octadecanoate) (EC 3.1.2.2), encoded by tesB.
- ATP [cytosol] + Coenzyme A [cytosol] + H+ [periplasm] + Octadecenoate (n-C18:1) [periplasm] → AMP [cytosol] + H+ [cytosol] + Octadecenoyl-CoA (n-C18:1CoA) [cytosol] + Diphosphate [cytosol]. Fatty-acid-CoA ligase (octadecenoate transport via vectoral Co-A coupling), encoded by fadD or fadK.
- H2O + Octadecenoyl-CoA (n-C18:1CoA) → Coenzyme A + H+ + Octadecenoate (n-C18:1) in the cytosol. Fatty-acid-CoA thioesterase (octadecenoate), encoded by tesB.
- ATP [cytosol] + Coenzyme A [cytosol] + H+ [periplasm] + Hexanoate (n-C6:0) [periplasm] → AMP [cytosol] + H+ [cytosol] + Hexanoyl-CoA (n-C6:0CoA) [cytosol] + Diphosphate [cytosol]. Fatty-acid-CoA ligase (hexanoate transport via vectoral Co-A coupling), encoded by fadD or fadK.
- H2O + Hexanoyl-CoA (n-C6:0CoA) → Coenzyme A + H+ + Hexanoate (n-C6:0) in the cytosol. Fatty-acid-CoA thioesterase (hexanoate), encoded by tesB.
- ATP [cytosol] + Coenzyme A [cytosol] + H+ [periplasm] + Octanoate (n-C8:0) [periplasm] → AMP [cytosol] + H+ [cytosol] + Octanoyl-CoA (n-C8:0CoA) [cytosol] + Diphosphate [cytosol]. Fatty-acid-CoA ligase (octanoate transport via vectoral Co-A coupling), encoded by fadD or fadK.
- H2O + Octanoyl-CoA (n-C8:0CoA) → Coenzyme A + H+ + Octanoate (n-C8:0) in the cytosol. Fatty-acid-CoA thioesterase (octanoate), encoded by tesB.
- Ethanolamine → Acetaldehyde + Ammonium in the cytosol. Ethanolamine ammonia-lyase (EC 4.3.1.7), encoded by eutC and eutB.
- Acetyl-CoA + D-Glucosamine 1-phosphate → N-Acetyl-D-glucosamine 1-phosphate + Coenzyme A + H+ in the cytosol. Glucosamine-1-phosphate N-acetyltransferase (EC 2.3.1.4, 2.3.1.157), encoded by glmU.
- N-Acetyl-D-glucosamine 1-phosphate + H+ + UTP → Diphosphate + UDP-N-acetyl-D-glucosamine in the cytosol. UDP-N-acetylglucosamine diphosphorylase (EC 2.7.7.23), encoded by glmU.
- UDP-N-acetyl-D-glucosamine + Undecaprenyl phosphate → UMP + Undecaprenyl diphospho N-acetyl-glucosamine in the cytosol. UDP-N-acetylglucosamine:undecaprenylphosphate N-acetylglucosamine -1-phosphate transferase, encoded by rfe.
- UDP-N-acetyl-D-mannosaminouronate + Undecaprenyl diphospho N-acetyl-glucosamine → H+ + UDP + Undecaprenyl-diphospho-N-acetylglucosamine-N-acetylmannosaminuronate in the cytosol. UDP-N-acetyl-D-mannosaminuronic acid transferase (EC 2.4.1.180), encoded by rffM.
- DTDP-4-acetamido-4,6-dideoxy-D-galactose + Undecaprenyl-diphospho-N-acetylglucosamine-N-acetylmannosaminuronate → DTDP + H+ + Undecaprenyl-diphospho N-acetylglucosamine-N-acetylmannosaminuronate-N-acetamido-4,6-dideoxy-D-galactose in the cytosol. DTDP-N-4-acetamido-4,6-dideoxy-D-galactose transferase (EC 2.4.1.325), encoded by rffT.
- UDP-N-acetyl-D-glucosamine ⇌ UDP-N-acetyl-D-mannosamine in the cytosol. UDP-N-acetylglucosamine 2-epimerase (EC 5.1.3.14), encoded by rffE.
- H2O + 2 Nicotinamide adenine dinucleotide + UDP-N-acetyl-D-mannosamine → 3 H+ + 2 Nicotinamide adenine dinucleotide - reduced + UDP-N-acetyl-D-mannosaminouronate in the cytosol. UDP-N-acetyl-D-mannosamine oxidoreductase (EC 1.1.1.336), encoded by rffD.
- Phosphoenolpyruvate + UDP-N-acetyl-D-glucosamine → Phosphate + UDP-N-acetyl-3-O-(1-carboxyvinyl)-D-glucosamine in the cytosol. UDP-N-acetylglucosamine 1-carboxyvinyltransferase (EC 2.5.1.7), encoded by murA.
- H+ + Nicotinamide adenine dinucleotide phosphate - reduced + UDP-N-acetyl-3-O-(1-carboxyvinyl)-D-glucosamine → Nicotinamide adenine dinucleotide phosphate + UDP-N-acetylmuramate in the cytosol. UDP-N-acetylenolpyruvoylglucosamine reductase (EC 1.3.1.98), encoded by murB.
- L-Alanine + ATP + UDP-N-acetylmuramate → ADP + H+ + Phosphate + UDP-N-acetylmuramoyl-L-alanine in the cytosol. UDP-N-acetylmuramoyl-L-alanine synthetase (EC 6.3.2.8), encoded by murC.
- ATP + D-Glutamate + UDP-N-acetylmuramoyl-L-alanine → ADP + H+ + Phosphate + UDP-N-acetylmuramoyl-L-alanyl-D-glutamate in the cytosol. UDP-N-acetylmuramoyl-L-alanyl-D-glutamate synthetase (EC 6.3.2.9), encoded by murD.
- Meso-2,6-Diaminoheptanedioate + ATP + UDP-N-acetylmuramoyl-L-alanyl-D-glutamate → ADP + H+ + Phosphate + UDP-N-acetylmuramoyl-L-alanyl-D-gamma-glutamyl-meso-2,6-diaminopimelate in the cytosol. UDP-N-acetylmuramoyl-L-alanyl-D-glutamyl-meso-2,6-diaminopimelate synthetase (EC 6.3.2.13), encoded by murE.
- DTTP + D-Glucose 1-phosphate + H+ → DTDPglucose + Diphosphate in the cytosol. Glucose-1-phosphate thymidylyltransferase (EC 2.7.7.24), encoded by rffH.
- DTDPglucose → DTDP-4-dehydro-6-deoxy-D-glucose + H2O in the cytosol. DTDPglucose 4,6-dehydratase (EC 4.2.1.46), encoded by rffG.
- DTDP-4-dehydro-6-deoxy-D-glucose + L-Glutamate → 2-Oxoglutarate + DTDP-4-amino-4,6-dideoxy-D-galactose in the cytosol. DTDP-4-amino-4,6-dideoxy-D-glucose transaminase (EC 2.6.1.59), encoded by rffA.
- Acetyl-CoA + DTDP-4-amino-4,6-dideoxy-D-galactose → Coenzyme A + DTDP-4-acetamido-4,6-dideoxy-D-galactose + H+ in the cytosol. DTDP-4-amino-4,6-dideoxy-D-glucose acetyltransferase (EC 2.3.1.210), encoded by rffC.
- D-Glucose 1-phosphate + H+ + UTP → Diphosphate + UDPglucose in the cytosol. UTP-glucose-1-phosphate uridylyltransferase (irreversible) (EC 2.7.7.9, 2.7.7.64), encoded by galU.
- H2O + 2 Nicotinamide adenine dinucleotide + UDPglucose → 3 H+ + 2 Nicotinamide adenine dinucleotide - reduced + UDP-D-glucuronate in the cytosol. UDPglucose 6-dehydrogenase (EC 1.1.1.22), encoded by ugd.
- D-Fructose 6-phosphate + L-Glutamine → D-Glucosamine 6-phosphate + L-Glutamate in the cytosol. Glutamine-fructose-6-phosphate transaminase (EC 2.6.1.16), encoded by glmS.
- D-Glucosamine 1-phosphate ⇌ D-Glucosamine 6-phosphate in the cytosol. Phosphoglucosamine mutase (EC 5.4.2.10), encoded by glmM.
- D-Glutamate ⇌ L-Glutamate in the cytosol. Glutamate racemase (EC 5.1.1.3), encoded by murI.
- H2O + 1D-myo-Inositol 1-phosphate → Myo-Inositol + Phosphate in the cytosol. Myo-inositol 1-phosphatase (EC 3.1.3.25), encoded by suhB.
- H2O + Undecaprenyl diphosphate → H+ + Phosphate + Undecaprenyl phosphate in the cytosol. Undecaprenyl-diphosphatase, encoded by ybjG or pgpB or bacA.
- Undecaprenyl phosphate + Uridine 5''-diphospho-{beta}-4-deoxy-4-amino-L-arabinose → Undecaprenyl phosphate-4-amino-4-deoxy-L-arabinose + UDP in the cytosol. Undecaprenyl phosphate 4-amino-4-deoxy L-arabinose synthase, encoded by arnC.
- H2O + Undecaprenyl diphosphate → H+ + Phosphate + Undecaprenyl phosphate in the periplasm. Undecaprenyl-diphosphatase (periplasm), encoded by pgpB or bacA or ybjG.
- GDP-4-dehydro-6-deoxy-D-mannose → GDP-4-oxo-L-fucose in the cytosol. GDP-4-dehydro-6-deoxy-D-mannose epimerase (EC 5), encoded by fcl.
- GDP-4-oxo-L-fucose + H+ + Nicotinamide adenine dinucleotide phosphate - reduced → GDP-L-fucose + Nicotinamide adenine dinucleotide phosphate in the cytosol. GDP-4-oxo-L-fucose reductase (EC 1.1.1.271), encoded by fcl.
- GDP-D-mannose + H2O → GDP + H+ + D-Mannose in the cytosol. GDP-mannose mannosyl hydrolase, encoded by gmm.
- GDP-D-mannose + H2O → GMP + 2 H+ + D-Mannose 1-phosphate in the cytosol. GDP-mannose phyrophosphatase (EC 3.6.1.-, 3.6.1.21), encoded by nudK.
- GDP + H+ + D-Mannose 1-phosphate → GDP-D-mannose + Phosphate in the cytosol. Mannose-1-phosphate guanylyltransferase (GDP) (EC 2.7.7.22), encoded by cpsB.
- GDP-D-mannose → GDP-4-dehydro-6-deoxy-D-mannose + H2O in the cytosol. GDP-D-mannose dehydratase (EC 4.2.1.47), encoded by gmd.

Subsystem: Cell Envelope Biosynthesis